two-component response regulator (PA0929); also called pirR

Organism: Pseudomonas aeruginosa PAO1
Location: Cytoplasmic
General function: transport, regulation of transcription, DNA-templated, phosphorelay signal transduction system
Specific function: DNA binding

Gene Ontology:
Function: DNA binding
Process: transport; regulation of transcription, DNA-templated; phosphorelay signal transduction system